Relations of Homo sapiens OR1I1 in Comparative Toxicogenomics Database, through Pathway Commons

OR1I1 is affected by Resveratrol [PMID 23557933]; benzo[a]pyrene [PMID 27901495]; crocidolite asbestos [PMID 17331233].